MNXR123164: methylmalonyl-CoA carboxy-lyase

Reaction: propanoyl-CoA + CO2 = H(+) + (R)-methylmalonyl-CoA
Mass and charge balanced.
Compounds:
- propanoyl-CoA (MNXM1364266; chebi:57392), C24H36N7O17P3S, charge -4, SMILES CCC(=O)SCCNC(=O)CCNC(=O)[C@H](O)C(C)(C)COP(=O)([O-])OP(=O)([O-])OC[C@H]1O[C@@H](N2C=NC3=C2N=CN=C3N)[C@H](O)[C@@H]1OP(=O)([O-])[O-]
- CO2 (MNXM13; chebi:16526), CO2, charge 0, SMILES O=C=O
- H(+) (MNXM1; mnx:PROTON), H, charge 1, SMILES [H+]
- (R)-methylmalonyl-CoA (MNXM738783; chebi:57326), C25H35N7O19P3S, charge -5, SMILES C[C@H](C(=O)[O-])C(=O)SCCNC(=O)CCNC(=O)[C@H](O)C(C)(C)COP(=O)([O-])OP(=O)([O-])OC[C@H]1O[C@@H](N2C=NC3=C2N=CN=C3N)[C@H](O)[C@@H]1OP(=O)([O-])[O-]
EC numbers: 4.1.1.41 (Transferred entry: 7.2.4.3); 4.1.1.9 (malonyl-CoA decarboxylase); 4.1.1.M5

The same reaction in each source database:
- MetaCyc RXN0-310: H+ + (R)-methylmalonyl-CoA => propanoyl-CoA + CO2
- Rhea 27666: (R)-methylmalonyl-CoA + H(+) = propanoyl-CoA + CO2
- ModelSEED rxn15539 (methylmalonyl-CoA carboxy-lyase; R05373): H+ + L-methylmalonyl-CoA = CO2 + Propionyl-CoA
